Mechanisms of the anti-inflammatory effect of leeks
Functional Perspective of Leeks: Active Components, Health Benefits and Action Mechanisms. Tiantian Xie, et al. Foods. 2023 Sep;12(17). PMC10486880, F3

Potential mechanisms of the anti-inflammatory effect of leeks. Under stressful conditions, leek extract offsets the inflammatory response by inhibiting the MAPK signaling pathway. MAPK: mitogen-activated protein kinase; NF-κB: nuclear factor kappa-B; STAT-1: signal transducer and activator of transcription 1; PPARγ: peroxisome proliferator-activated receptors γ; AP-1: activator protein 1; TNF-α: tumor necrosis factor alpha; IL-6: interleukin 6; IL-1β: interleukin-1β; iNOS: inducible nitric oxide synthase; COX-2: cyclooxygenase 2; NO: nitric oxide

Candidate Homo sapiens genes, from OCR of the figure and alias matching: NFKB1, NOS2, ISYNA1, TNF, IRF6, TLR1, TLR2, TLR3, TLR4, TLR5, TLR6, TLR7, TLR8, TLR9, TLR10, CRK, MAPK14, MAPK1, AIMP2, GRAP2, AHSA1, POLDIP2, MAPK11, MAPK12, MAPK13, EPHB2, MAPK3, MAPK8, MAPK9, MAPK10, STAT1, SERPINF2, PTGS2, IL6, IL1A, IL1B
